Ethylene biosynthesis via 2-oxoglutarate: steps and enzymes across species

Class: Alkene biosynthesis. Curated in 6 organisms.

Members:
- 2-oxoglutarate-dependent ethylene/succinate-forming enzyme (EC 1.13.12.19, 1.14.20.7), 6 proteins: 2-oxoglutarate + O2 + 2 H(+) = ethene + 3 CO2 + H2O; L-arginine + 2-oxoglutarate + O2 = guanidine + L-glutamate 5-semialdehyde + succinate + CO2
